Pathway figure: Oxidative pathways of hepatic ethanol metabolism
Paper: Recent advances in alcohol metabolism: from the gut to the brain. Modan R. Goldman, et al. Physiol Rev. 2025 Oct 01;105(4). PMC12345593, F3
Possible Homo sapiens genes, matched automatically to the figure's text: CYP2E1, ACOT12, ACLY, ALDH2, SLC25A1

Caption: There are three enzymatic pathways involved in oxidative ethanol metabolism. A) Alcohol dehydrogenase (ADH) pathway, the primary pathway for hepatic ethanol metabolism: Ethanol is oxidized to acetaldehyde mainly by Class I ADH in the cytosol. Acetaldehyde is subsequently converted to acetate by aldehyde dehydrogenase 1 (ALDH1) in the cytosol or ALDH2 in the mitochondria. In the mitochondria, acetate is converted to acetyl-CoA by acetyl-CoA synthetase and then enters the tricarboxylic acid (TCA) cycle as acetyl-CoA. B) Microsomal ethanol oxidizing system (MEOS), a secondary pathway that plays a more important role after binge drinking, and its activity can be upregulated after weeks of heavy drinking: The enzyme Cytochrome P-450 2E1 (CYP2E1) oxidizes ethanol to acetaldehyde in the endoplasmic reticulum, generating reactive oxygen species as byproducts. (C) Catalase pathway, minimal contributor to hepatic alcohol metabolism: Catalase, located within peroxisomes, metabolizes ethanol to acetaldehyde using hydrogen peroxide (H2O2) as a cofactor. When mitochondrial acetyl-CoA is abundant, acetate can be shuttled out of the hepatocyte as a fuel source for other tissues. Excess acetyl-CoA exits the TCA as citrate via the solute carrier family 25 member 1 (SLC25A1). ACLY: ATP citrate lyase; ACOT12: Acety-CoA thioesterase 12. Created with BioRender.com
